Possible Homo sapiens genes, matched automatically to the figure's text: APC, GSK3B, CTNNB1, TCF4, PTEN

Caption: Diagram represents the proposed model of APC regulation of miR-17-92 cluster.
Paper: Adenomatous Polyposis Coli (APC) regulates miR17-92 cluster through β-catenin pathway in colorectal cancer. Yajuan Li, et al. Oncogene. 2016 Sep 1;35(35):4558-4568. PMC4960006, F7
Pathway figure: Diagram represents the proposed model of APC regulation of miR-17-92 cluster
